Gene cluster studied by experiment.
Organism: Acinetobacter baumannii
Genome: KC526898.2, 537-30586
Loci: wzc- wzb- wza- gfndA+ rmlB+ rmlD+ rmlA+ rmlC+ wzx+ wafX+ wzy+ wafY+ wafZ+ wagA+ gnaB+ wagB+weeH+ galU+ ugd+ gpi+ cgmA+ pgm- lldp
Evidence: sequence homology analysis
PMID: 31396168

Genes in order:

wzc, 538-2733 (-): transporter, TC 8.A.3.3.3
wzb, 2755-3183 (-)
wza, 3185-4366 (-): transporter, TC 1.B.18.3.1
gna, 4490-5767 (+)
rmlB, 5790-6866 (+)
rmlD, 6883-7788 (+)
rmlA, 7788-8681 (+)
rmlC, 8739-9305 (+)
wzx, 9575-10843 (+): transporter, TC 2.A.66.2.1
gtr154, 10997-11905 (+): CAZyme, GT2_Glycos_transf_2 + GT2
wzy, 12704-13738 (+)
gtr27, 13776-14828 (+): CAZyme, GT4
gtr60, 14807-15607 (+): CAZyme, GT2_Glycos_transf_2 + GT2
atr8, 15604-16200 (+)
tle, 16193-17329 (+)
gtr29, 17330-18370 (+)
itrA3, 18661-19275 (+): transporter, TC 9.B.18.1.2
galU, 19299-20174 (+)
ugd, 20290-21552 (+)
gpi, 21549-23219 (+)
pgt1, 23394-25235 (+)
pgm, 25262-26632 (-)
lldP, 26999-28666 (+): transporter, TC 2.A.14.1.1
lldR, 28686-29438 (+): transcription factor, GntR,DBD-SUPERFAMILY + 0039384
lldD, 29435-30586 (+)

The entry described above is capsule polysaccharide biosynthesis locus of Acinetobacter baumannii (PUL0075).